Causal activity model. Organism: Mus musculus.

1. activity of Fabp1 [PMID 34370295]
   is causally upstream of or within step 2 (renal protein absorption) [PMID 34370295]

2. renal protein absorption
   occurs in: proximal straight tubule [PMID 34370295]

3. activity of Fabp1 [PMID 34370295]
   is causally upstream of or within step 4 (response to wounding) [PMID 34370295]

4. response to wounding
   occurs in: liver [PMID 34370295]

5. activity of Fabp1 [PMID 34370295]
   occurs in: serum [PMID 34370295]

6. activity of Fabp1 [PMID 34370295]
   occurs in: urine [PMID 34370295]

7. activity of Lrp2 [PMID 34370295]
   is causally upstream of or within step 8 (protein import) [PMID 34370295]

8. protein import
   input: Fabp1 [PMID 34370295]
   occurs in: urine [PMID 34370295]

9. activity of Fabp1 [PMID 34370295]
   is causally upstream of or within response to paracetamol [PMID 34370295]

10. activity of Fabp1 [PMID 34370295]
   is causally upstream of or within step 11 (response to wounding) [PMID 34370295]

11. response to wounding
   occurs in: kidney cell [PMID 34370295]

Gene products: Fabp1, Lrp2

Model: Fabp1, Lrp2 mouse PMID:34370295